RNPEP (arginyl aminopeptidase (aminopeptidase B))
Signalling relations curated in SPIKE. Organism: Homo sapiens.

- Interacts with: ZFYVE9 (Y2H) [PMID 15231748]